Pathway figure: Condition-dependent flux predictions in R
Paper: C/N ratio and carbon source-dependent lipid production profiling in Rhodotorula toruloides. Helberth Júnnior Santos Lopes, et al. Appl Microbiol Biotechnol. 2020;104(6):2639-2649. PMC7044259, F4

Caption: Condition-dependent flux predictions in R. toruloides turbidostat cultivations on different carbon sources: a glycerol, b acetic acid, and c xylose. Fluxes are calculated using flux balance analysis on R. toruloides genome-scale model. Arrow width represents proportional flux values relative to carbon uptake flux. Precise values and reaction names can be found from Supplementary Table . Gly, glycerol; Xyl, xylose; Ace, acetic acid; PPP, pentose phosphate pathway; DHAP, dihydroxyacetone phosphate; Pyr, pyruvate; Cit, citrate; TCA, tricarboxylic acid cycle; Ace-CoA, acetil-CoA; Ace-P, acetyl phosphate; G3P, glycerol 3-phosphate; OAA, oxaloacetate
